Curated chemical-gene interactions, Comparative Toxicogenomics Database
Organism: Mus musculus

The compound results in decreased expression of protein:
- Smad2, Smad3 (PMID 35785413)
- Rela (PMID 37196756)

The compound results in increased expression of mRNA:
- Smad7 (PMID 18395914)

Interactions in context:
- the compound inhibits the reaction [IL1B protein results in decreased expression of ACAN protein] (PMID 37196756)
- the compound inhibits the reaction [SNHG6 results in increased expression of ACTA2 protein] (PMID 35785413)
- the compound inhibits the reaction [IL1B protein results in increased expression of ADAMTS5 protein] (PMID 37196756)
- the compound inhibits the reaction [SNHG6 results in increased expression of CCN2 protein] (PMID 35785413)
- the compound inhibits the reaction [SNHG6 results in increased expression of COL1A1 protein] (PMID 35785413)
- the compound inhibits the reaction [Carbon Tetrachloride results in increased expression of CREBBP mRNA] (PMID 18395914)
- the compound inhibits the reaction [SNHG6 results in increased expression of FN1 protein] (PMID 35785413)
- NFE2L2 protein promotes the reaction [the compound promotes the reaction [IL1B protein results in increased expression of HMOX1 protein]] (PMID 37196756)
- the compound promotes the reaction [IL1B protein results in increased expression of HMOX1 protein] (PMID 37196756)
- NFE2L2 protein promotes the reaction [the compound inhibits the reaction [IL1B protein results in increased expression of RELA protein]] (PMID 37196756)
- [the compound co-treated with IL1B protein] results in decreased expression of NFE2L2 protein (PMID 37196756)
- the compound inhibits the reaction [Dextran Sulfate results in increased expression of IL1B mRNA] (PMID 23568217)
- the compound inhibits the reaction [IL1B protein results in decreased expression of NFKBIA protein] (PMID 37196756)
- the compound inhibits the reaction [IL1B protein results in increased abundance of Nitrites] (PMID 37196756)
- the compound inhibits the reaction [IL1B protein results in increased expression of IL6 mRNA] (PMID 37196756)
- the compound inhibits the reaction [IL1B protein results in increased expression of IL6 protein] (PMID 37196756)
- the compound inhibits the reaction [IL1B protein results in increased expression of MMP13 protein] (PMID 37196756)
- the compound inhibits the reaction [IL1B protein results in increased expression of NOS2 mRNA] (PMID 37196756)
- the compound inhibits the reaction [IL1B protein results in increased expression of PTGS2 mRNA] (PMID 37196756)
- the compound inhibits the reaction [IL1B protein results in increased expression of RELA protein] (PMID 37196756)
- the compound inhibits the reaction [IL1B protein results in increased expression of TNF mRNA] (PMID 37196756)
- the compound inhibits the reaction [IL1B protein results in increased expression of TNF protein] (PMID 37196756)
- the compound inhibits the reaction [IL1B protein results in increased secretion of LDHA protein] (PMID 37196756)
- the compound promotes the reaction [IL1B protein results in increased expression of NFE2L2 protein] (PMID 37196756)
- the compound inhibits the reaction [Dextran Sulfate results in increased expression of IL6 mRNA] (PMID 23568217)
- the compound inhibits the reaction [Lipopolysaccharides results in increased expression of IL6 mRNA] (PMID 23568217)
- the compound inhibits the reaction [KEAP1 protein binds to NFE2L2 protein] (PMID 37196756)
- [the compound inhibits the reaction [KEAP1 protein binds to NFE2L2 protein]] which results in increased stability of and results in increased localization of NFE2L2 protein (PMID 37196756)
- the compound inhibits the reaction [Carbon Tetrachloride results in increased expression of SMAD3 mRNA] (PMID 18395914)
- the compound inhibits the reaction [SNHG6 results in increased expression of VIM protein] (PMID 35785413)
- the compound inhibits the reaction [Carbon Tetrachloride results in increased expression of TGFB1 protein] (PMID 18395914)
- the compound inhibits the reaction [Lipopolysaccharides results in increased expression of TNF mRNA] (PMID 23568217)

Effects on cell and tissue processes:
- NFE2L2 protein inhibits the reaction [the compound inhibits the reaction [IL1B protein results in increased negative regulation of mitochondrial membrane potential]], in Chondrocytes (PMID 37196756)
- the compound inhibits the reaction [IL1B protein results in increased negative regulation of mitochondrial membrane potential], in Chondrocytes (PMID 37196756)
- the compound inhibits the reaction [IL1B protein results in increased positive regulation of apoptotic process], in Chondrocytes (PMID 37196756)
- the compound inhibits the reaction [SNHG6 results in increased positive regulation of cell migration], in Lung, Cell Line (PMID 35785413)
- the compound inhibits the reaction [IL1B protein results in increased positive regulation of extracellular matrix disassembly], in Chondrocytes (PMID 37196756)
- the compound inhibits the reaction [IL1B protein results in increased positive regulation of reactive oxygen species biosynthetic process], in Chondrocytes (PMID 37196756)

Compound: oxymatrine (MeSH C037573)
